MNXR198091: 3 hydroxyanthranilate 3 4 dioxygenase

Reaction: 3-hydroxyanthranilate (MNXM1108156) + O2 (MNXM735438) = (2Z,4Z)-2-amino-3-carboxymuconate 6-semialdehyde (MNXM1364153)
Mass and charge balanced.
Compounds:
- 3-hydroxyanthranilate (MNXM1108156; chebi:36559), C7H6NO3, charge -1, SMILES NC1=C(C(=O)[O-])C=CC=C1O
- O2 (MNXM735438; chebi:15379), O2, charge 0, SMILES O=O
- (2Z,4Z)-2-amino-3-carboxymuconate 6-semialdehyde (MNXM1364153; chebi:77612), C7H6NO5, charge -1, SMILES [NH3+]/C(C(=O)[O-])=C(/C=C\C=O)C(=O)[O-]
EC numbers: 1.13.11.6 (3-hydroxyanthranilate 3,4-dioxygenase)

The same reaction in each source database:
- BiGG 3HAO (3 hydroxyanthranilate 3 4 dioxygenase): H+ + 2 Amino 3 carboxymuconate semialdehyde C7H6NO5 = O2 O2 + 3 Hydroxyanthranilate C7H7NO3
- KEGG R02665 (3-hydroxyanthranilate:oxygen 3,4-oxidoreductase (decyclizing)): 3-Hydroxyanthranilate + Oxygen <=> 2-Amino-3-carboxymuconate semialdehyde
- Rhea 17953: 3-hydroxyanthranilate + O2 = (2Z,4Z)-2-amino-3-carboxymuconate 6-semialdehyde
- SABIO-RK 2561: O2 + 3-Hydroxyanthranilate = 2-Amino-3-carboxymuconate semialdehyde
- ModelSEED rxn01927 (3-Hydroxyanthranilate:oxygen 3,4-oxidoreductase (decyclizing); 3-hydroxyanthranilate 3,4-dioxygenase; 3-hydroxyanthranilate oxygenase; 3-hydroxyanthranilate:oxygen 3,4-oxidoreductase (decyclizing); 3-hydroxyanthranilic acid oxidase; 3-hydroxyanthranilic acid oxygenase; 3-hydroxyanthranilic oxygenase; R02665): O2 + 3-Hydroxyanthranilate = 2-Amino-3-carboxymuconate semialdehyde
